DHRS9
Organism: Homo sapiens

Complexes listed under this subunit:
5alphaDihydroprogesterone_byDHRS9: DHRS9 [CellChatDB, CellPhoneDB]